A KEGG ortholog group

## Pathways
Wnt signaling pathway (map04310)

The ortholog described above: secreted frizzled-related protein 3
KEGG ortholog K25481
Symbol: FRZB, SFRP3

## Genes in model organisms
Homo sapiens (human): FRZB
Mus musculus (house mouse): Frzb
Rattus norvegicus (rat): Frzb
Danio rerio (zebrafish): frzb

## Cross-references
GO: 0017147

## References
Leyns L et al. Frzb-1 is a secreted antagonist of Wnt signaling expressed in the Spemann organizer. Cell 88:747-56 (1997) PMID:9118218
